Pathway: N(7)-methylguanine-tRNA biosynthesis
Organism: Bacillus anthracis (strain A0248)

Class: tRNA modification

Member: tRNA (guanine-N(7)-)-methyltransferase, gene trmB (BAA_4959), UniProt C3PBG1, EC 2.1.1.33
  guanosine(46) in tRNA + S-adenosyl-L-methionine = N(7)-methylguanosine(46) in tRNA + S-adenosyl-L-homocysteine [RHEA:42708]
  Function: Catalyzes the formation of N(7)-methylguanine at position 46 (m7G46) in tRNA.
  Evidence for the pathway: by sequence model
